Sulfite (cpd00081) in ModelSEED biochemistry

formula HO3S, charge -1, mass 81.0; SMILES O=S([O-])O; InChIKey LSNNMFCWUKXFEE-UHFFFAOYSA-M

Synonyms: Bisulfite; H2SO3; HSO3; HSO3-; Hydrogen sulfite; SO3; SO3(2-); SO3-2

KEGG C00094, C11481; MetaCyc H2SO3, HSO3, SO3; ChEBI 17359; BiGG so3

Formed in:
- H2O + O2 + 2 S => Sulfite + H2S (rxn00091, EC 1.13.99.-)
- H2O + O2 + S => H+ + Sulfite (rxn00565, EC 1.13.11.18)
- H2S2O3 => S + Sulfite (rxn00625)
- H+ + H2S + L-Cysteate => Sulfite + L-Cysteine (rxn00651, EC 4.4.1.10)
- NADH + O2 + H+ + 4-Sulfobenzoate => NAD + Sulfite + Protocatechuate (rxn01197, EC 1.14.12.8)
- HCN + H2S2O3 => H+ + Sulfite + Thiocyanate (rxn01416, EC 2.8.1.1)
- Pyruvate + H2S2O3 => Sulfite + Mercaptopyruvate (rxn02229, EC 2.8.1.2)
- NADH + O2 + H+ + Tosylate => NAD + Sulfite + 4-Methylcatechol (rxn03606, EC 1.14.12.-)
- O2 + 2-Oxoglutarate + Taurine => CO2 + Succinate + Sulfite + Aminoacetaldehyde (rxn03630, EC 1.14.11.17)
- H2O + 4-Sulfolactone => H+ + Sulfite + Maleylacetate (rxn03720, EC 3.1.1.-, 3.1.1.92)
- Phosphate + Sulfoacetaldehyde => Sulfite + Acetylphosphate (rxn03923, EC 2.3.3.15)
- H2O + UDP-6-sulfoquinovose => UDP-glucose + Sulfite (rxn04027, EC 3.13.1.1)
- H2O + 2'-Hydroxybiphenyl-2-sulfinate => Sulfite + 2-Biphenylol (rxn05060, EC 3.13.1.3)
- 4 H2O + O2 + 4 S => 4 H+ + 2 Sulfite + 2 H2S (rxn05093, EC 1.13.11.55)
- 3-phosphoadenylylsulfate + trdrd <=> Adenosine 3-5-bisphosphate + H+ + Sulfite + trdox (rxn05239, EC 1.8.4.8)
- APS + trdrd <=> AMP + H+ + Sulfite + trdox (rxn05256, EC 1.8.4.10)
- H2S2O3 + O-Acetyl-L-serine + trdrd <=> Acetate + H+ + Sulfite + L-Cysteine + trdox (rxn05733, EC 2.5.1.47, 2.5.1.49)
- O2 + Taurine + FMNH2 => H2O + FMN + Sulfite + Aminoacetaldehyde (rxn05737, EC 1.14.14.5)
- 3 H2O + Trithionate + A <=> 3 Sulfite + AH2 (rxn05802, EC 1.8.99.3)
- 3-phosphoadenylylsulfate + H+ + AH2 <=> ADP + Sulfite + A (rxn05888)
- 3 H2O + H2S + 3 Oxidizedferredoxin <=> 6 H+ + Sulfite + 3 Reducedferredoxin (rxn05902, EC 1.8.7.1)
- 3 H2O + H2S + A <=> Sulfite + AH2 (rxn05904, EC 1.8.99.1)
- 2 GSH + H2S2O3 => H+ + Sulfite + Oxidized glutathione + H2S (rxn06060, EC 2.8.1.3)
- H2S2O3 + O-Acetyl-L-homoserine + trdrd <=> Acetate + H+ + Sulfite + Homocysteine + trdox (rxn06078)
- H2S2O3 + DTE <=> Sulfite + H2S + Dithioerythritol disulfide (rxn06309, EC 2.8.1.5)
- H2S2O3 + Cytochrome c3 <=> Sulfite + H2S + Ferrocytochrome c3 (rxn06846, EC 2.8.1.5)
- O2 + FMNH2 + Alkanesulfonate <=> H2O + FMN + Sulfite + RCHO (rxn07204, EC 1.14.14.5)
- (2R)-Phosphosulfolactate <=> Phosphoenolpyruvate + Sulfite (rxn07307, EC 4.4.1.19)
- 3-Sulfolactate => Pyruvate + Sulfite (rxn07449, EC 4.4.1.24)
- H2O + L-Cysteate => NH3 + Pyruvate + Sulfite (rxn07450, EC 4.4.1.25)
- O2 + 4 H+ + 2 Tosylate => 2 Sulfite + 2 p-Cresol (rxn07478, EC 1.14.13.-)
- O2 + 2 H+ + 1,6-Naphthalenedisulfonic acid => Sulfite + 1,2-Dihydroxynaphthalene-6-sulfonate (rxn07496, EC 1.14.99.-)
- O2 + 2 H+ + 2,6-Naphthalenedisulfonic acid => Sulfite + 1,2-Dihydroxynaphthalene-6-sulfonate (rxn07497, EC 1.14.99.-)
- O2 + 4 H+ + 2 5-Sulfosalicylate => 2 Sulfite + 2 Gentisate (rxn07500)
- O2 + 2 H+ + Naphthalene-1-sulfonate => Sulfite + 1,2-Naphthalenediol (rxn07512, EC 1.14.99.-)
- O2 + 2 H+ + Naphthalene-2-sulfonate => Sulfite + 1,2-Naphthalenediol (rxn07513, EC 1.14.99.-)
- H2O + O2 + 3-Sulfocatechol => 2 H+ + Sulfite + 2-Hydroxymuconate (rxn07602, EC 1.13.11.2)
- O2 + FMNH2 + Isethionate => H2O + FMN + Sulfite + Glycolaldehyde (rxn08467, EC 1.14.14.5)
- O2 + FMNH2 + methanesulfonate => H2O + FMN + Formaldehyde + Sulfite (rxn08468, EC 1.14.14.34)
- O2 + FMNH2 + ethanesulfonate => H2O + FMN + Acetaldehyde + Sulfite (rxn08469)
- O2 + FMNH2 + butanesulfonate => H2O + FMN + Sulfite + Butanal (rxn08470, EC 1.14.14.5)
- O2 + FMNH2 + Sulfoacetate => H2O + Glyoxalate + FMN + Sulfite (rxn08471)
- 3-phosphoadenylylsulfate + glutaredoxin (reduced) <=> Adenosine 3-5-bisphosphate + H+ + Sulfite + glutaredoxin (oxidized) (rxn09069, EC 1.8.4.8)
- Sulfite [inside] <=> Sulfite [outside] (rxn09260)
- O2 + FMNH2 + hexanesulfonate => H2O + FMN + Sulfite + hexanal (rxn10067)
- H+ [outside] + Sulfite [outside] <=> H+ [inside] + Sulfite [inside] (rxn10604)
- H2S2O3 + H2 => H+ + Sulfite + H2S (rxn10615)
- H2O + 3-phosphoadenylylsulfate + trdrd <=> Sulfite + trdox + adenosine-3,5-biphosphate (rxn11037)
- H2O + APS + trdrd <=> AMP + Sulfite + trdox (rxn11051)
- O2 + FMNH2 + sulfonate <=> H2O + FMN + Sulfite (rxn11183)
- 2 H2O + Trithionate + A <=> 3 Sulfite + AH2 (rxn11417)
- H2S2O3 + DTE => H+ + Sulfite + H2S + Oxidized dithioerythritol (rxn11645, EC 2.8.1.5)
- APS + FADH2 => FAD + AMP + H+ + Sulfite (rxn11934, EC 1.8.99.2)
- O2 + AH2 + 2,6-Naphthalenedisulfonic acid <=> Sulfite + A + 1,2-Dihydroxynaphthalene-6-sulfonate (rxn12014, EC 1.14.99.-)
- 2 GSH + S-sulfocysteine <=> Sulfite + L-Cysteine + Oxidized glutathione (rxn12682)
- O2 + FMNH2 + pentanesulfonate => H2O + FMN + Sulfite + pentanal (rxn12779)
- 3-phosphoadenylylsulfate + thioredoxin-dithiol <=> Adenosine 3-5-bisphosphate + Sulfite + trdox (rxn13027)
- H2S2O3 [inside] + mql7 [outside] <=> H+ [inside] + Sulfite [inside] + H2S [inside] + Menaquinone 7 [outside] (rxn13749)
- H2S2O3 [inside] + methymenaquinol 7 [outside] <=> H+ [inside] + Sulfite [inside] + H2S [inside] + methylmenaquinone 7 [outside] (rxn13750)
- H2O + O2 + S-Sulfanylglutathione => GSH + H+ + Sulfite (rxn14050, EC 1.13.11.18)
- 3 H2O + H2S + 6 Oxidizedferredoxin <=> 6 H+ + Sulfite + 6 Reducedferredoxin (rxn14057, EC 1.8.7.1)
- H2O + 3-Sulfinopyruvate => Pyruvate + Sulfite (rxn15497)
- (S)-3-Sulfolactate => Pyruvate + Sulfite (rxn15695, EC 4.4.1.24)
- (2R)-3-Sulfolactate => Pyruvate + Sulfite (rxn15696, EC 4.4.1.24)
- NADH + O2 + H+ + methanesulfonate => H2O + NAD + Formaldehyde + Sulfite (rxn16355, EC 1.14.13.111)
- H2O + Sulfo-Aldehydes => H+ + Sulfite + 2-Hydroxymuconate (rxn18919)
- NADH + O2 + H+ + BS => NAD + Catechol + Sulfite (rxn19243, EC 1.14.12.-)
- 3 H2O + Trithionate + Acceptor <=> 3 Sulfite + Donor-H2 (rxn19910, EC 1.8.99.3)
- 3 H2O + DsrC-persulfides <=> Sulfite + DsrC-sulfur-carrier-proteins (rxn22233, EC 1.8.99.1)
- 3 H2O + DsrC-persulfides <=> 7 H+ + Sulfite + DsrC-disulfide-form (rxn22254, EC 1.8.99.1)
- NADPH + 3-phosphoadenylylsulfate => NADP + Adenosine 3-5-bisphosphate + Sulfite (rxn24224, EC 1.8.1.-)
- H2S2O3 + 2 Thiols <=> H+ + Sulfite + H2S + Disulfides (rxn24684, EC 2.8.1.3)
- 4 H2O + O2 + 5 S <=> 4 H+ + Sulfite + 2 H2S + H2S2O3 (rxn24706)
- H2S2O3 + Donor-H2 <=> H+ + Sulfite + H2S + Acceptor (rxn24827, EC 1.97.1.-)
- NADH + O2 + H+ + EDS => H2O + NAD + Sulfite + Sulfoacetaldehyde (rxn25794)
- H2O + 3-Sulfinoalanine <=> L-Alanine + Sulfite (rxn26029, EC 4.4.1.-)
- O2 + FMNH2 + Alkanesulfonates <=> H2O + FMN + Sulfite + Aldehydes (rxn26030, EC 1.14.14.5)
- H2S2O3 + Red-Thioredoxin <=> H+ + Sulfite + H2S + Ox-Thioredoxin (rxn26395, EC 2.8.1.-)
- 3 H2O + 4 Fe+3 + S-Sulfanylglutathione => GSH + 5 H+ + Sulfite + 4 Fe+2 (rxn27261)
- 3 H2O + H2S + 6 Oxidized-ferredoxins <=> 6 H+ + Sulfite + 6 Reduced-ferredoxins (rxn27266, EC 1.8.7.1)
- 3 H2O + H2S + Acceptor <=> 6 H+ + Sulfite + Donor-H2 (rxn27267, EC 1.8.99.1)
- H2S2O3 [inside] + Menaquinol 8 [outside] <=> H+ [inside] + Sulfite [inside] + H2S [inside] + Menaquinone 8 [outside] (rxn30529)
- H2S2O3 [inside] + 2-Demethylmenaquinol 8 [outside] <=> H+ [inside] + Sulfite [inside] + H2S [inside] + 2-Demethylmenaquinone 8 [outside] (rxn30530)
- Trithionate [outside] + Menaquinol 8 [inside] <=> Sulfite [outside] + H2S2O3 [outside] + Menaquinone 8 [inside] (rxn30531)
- Trithionate [inside] + Ubiquinol-8 [outside] <=> Sulfite [inside] + H2S2O3 [inside] + Ubiquinone-8 [outside] (rxn30532)
- Sulfate + 2 Cytochromes-C-Reduced <=> Sulfite + 2 Cytochromes-C (rxn31078)
- H2S + 6 Oxidized-ferredoxins <=> Sulfite + 6 Reduced-ferredoxins (rxn31085)
- 3 H2O + NADP + H2S <=> NADPH + 5 H+ + Sulfite (rxn31408)
- H2O + O2 + H2S => 2 H+ + Sulfite (rxn33681, EC 1.13.11.18)
- H2S + 3 Oxidizedferredoxin <=> Sulfite + 3 Reducedferredoxin (rxn34007, EC 1.8.7.1)
- 3 NADP + H2S => 3 NADPH + 3 H+ + Sulfite (rxn34008, EC 1.8.1.2)
- H2S2O3 + Menaquinol <=> H+ + Sulfite + H2S + mql7 (rxn40038)
- Sulfate <=> Sulfite + 2 e- (rxn40079, EC 1.8.-.-)
- L-Selenocysteine + Glutaredoxin <=> Sulfite + L-Cysteine + Glutaredoxin disulfide (rxn40216)
- GSH + H2S2O3 => Sulfite + S-Sulfanylglutathione (rxn40668)
- 3 H2O + Acceptor + TusA-L-cysteine-S-thiosulfonates <=> 3 H+ + 2 Sulfite + Donor-H2 + L-Cysteine-Desulfurases (rxn41240)
- H2O + GSSO2- => GSH + Sulfite (rxn41401)
- H2O + sulfinosuccinate <=> Succinate + Sulfite (rxn42044)
- 3 H2O + 3 Acceptor + DsrC-persulfides <=> 2 H+ + Sulfite + 3 Donor-H2 + DsrC-disulfide-form (rxn42653, EC 1.8.99.5)
- 3 H2O + H2S + 3 Oxidized-Factor-F420 <=> Sulfite + 3 Reduced-Factor-F420 (rxn42669, EC 1.8.98.3)
- (nothing) => H+ + Sulfite (rxn43269)
- H2O + 3-sulfinopropanoyl-CoA => Sulfite + Propionyl-CoA (rxn44108, EC 3.13.1.4)
- H2O + 2-sulfinoacetaldehyde <=> Acetaldehyde + Sulfite (rxn44232)
- H2O + Sulfo-Aldehydes => H+ + Sulfite + (2Z,4E)-2-hydroxyhexa-2,4-dienedioate (rxn45693)
- H2O + O2 + 3-Sulfocatechol => 2 H+ + Sulfite + (2Z,4E)-2-hydroxyhexa-2,4-dienedioate (rxn45782)
- O2 + FMNH2 + MOPS => H2O + FMN + Sulfite + 3-(N-morpholino)propanal (rxn45854)
- 3 H2O + H2S2O3 + 2 Acceptor <=> 3 H+ + 2 Sulfite + 2 Donor-H2 (rxn46249)
- L-Cysteate => Sulfite + Dehydroalanine (rxn46747)
- L-Selenocysteine + Red-Glutaredoxins <=> Sulfite + L-Cysteine + Ox-Glutaredoxins (rxn46956)
- DsrC-L-cysteine-S-sulfate <=> H+ + Sulfite + DsrC-disulfide-form (rxn47227)
- 3 H2O + Acceptor + DsrC-trisulfides <=> 2 H+ + Sulfite + Donor-H2 + DsrC-L-Cysteine (rxn47581)
- Trithionate + Donor-H2 <=> H+ + Sulfite + H2S2O3 + Acceptor (rxn48361)
- H+ + APS + Cytochrome-C-red <=> AMP + Sulfite + Cytochrome-C-ox (rxn48578)
- 3 H2O + Trithionate + Sulfur-Acceptors <=> 3 H+ + 3 Sulfite + Donor-H2 (rxn48817)
- HCN + H2S2O3 => H+ + Sulfite + isothiocyanate (rxn49102)
- O2 + FMNH2 + Alkanesulfonate <=> H2O + FMN + Sulfite + an_aldehyde (rxn49525)
- 3 H2O + H2S + 6 oxidized [2Fe-2S]-[ferredoxin] <=> 7 H+ + Sulfite + 6 reduced [2Fe-2S]-[ferredoxin] (rxn49526)
- 3 H2O + 2 H+ + H2S + 3 oxidized coenzyme F420-(gamma-L-Glu)(n) <=> Sulfite + 3 reduced coenzyme F420-(gamma-L-Glu)(n) (rxn51608)
- 3 H2O + H2S + 2 Sulfur-Acceptors + [DsrC protein]-disulfide <=> H+ + Sulfite + 2 Donor-H2 + [DsrC protein]-dithiol (rxn52383)
- 3 H2O + 2 Sulfur-Acceptors + [DsrC protein]-S-sulfanyl-L-cysteine/L-cysteine <=> 2 H+ + Sulfite + 2 Donor-H2 + [DsrC protein]-dithiol (rxn52385)
- 3 H2O + 3 Sulfur-Acceptors + [DsrC protein]-S-sulfanyl-L-cysteine/L-cysteine <=> 2 H+ + Sulfite + 3 Donor-H2 + [DsrC protein]-disulfide (rxn52386)
- [DsrC protein]-S-sulfo-L-cysteine/L-cysteine <=> H+ + Sulfite + [DsrC protein]-disulfide (rxn52388)
- 3 H2O + H2S + Protein disulfide + 2 Sulfur-Acceptors <=> 4 H+ + Sulfite + Protein dithiol + 2 Donor-H2 (rxn53194)
- Isethionate => Acetaldehyde + Sulfite (rxn54875)
- (S)-2,3-dihydroxypropane-1-sulfonate => Sulfite + Acetol (rxn56559)
- O2 + FMNH2 + sulfoquinovose => H2O + FMN + Sulfite + 6-dehydro-D-glucose (rxn56992)
- O2 + FADH2 + sulfoquinovose => H2O + FAD + Sulfite + 6-dehydro-D-glucose (rxn59915)
- 3 H2O + NAD + DsrC-trisulfides <=> NADH + H+ + Sulfite + DsrC-L-Cysteine (rxn60516)
Consumed in:
- H2O + Sulfite + 2 Cytochrome c3+ <=> Sulfate + H+ + 2 Cytochrome c2+ (rxn00378, EC 1.8.2.1)
- H2O + O2 + Sulfite => H2O2 + Sulfate + H+ (rxn00383, EC 1.8.3.1)
- 3 NADPH + 3 H+ + Sulfite => 3 H2O + 3 NADP + H2S (rxn00623, EC 1.8.1.2, 1.8.2.2)
- AMP + H+ + Sulfite + Oxidized glutathione <=> 2 GSH + APS (rxn03983, EC 1.8.4.9)
- AMP + Sulfite + A <=> APS + AH2 (rxn05903, EC 1.8.99.2)
- Phosphoenolpyruvate + Sulfite <=> L-sulfolactyl phosphate (rxn10593)
- H2O [inside] + 2 H+ [inside] + Sulfite [inside] + 2 Cytochrome c3+ [outside] <=> Sulfate [inside] + 3 H+ [outside] + 2 Cytochrome c2+ [outside] (rxn13664)
- H+ [inside] + Sulfite [inside] + 3 mql7 [outside] <=> 3 H2O [inside] + H+ [outside] + H2S [inside] + 3 Menaquinone 7 [outside] (rxn13745)
- Sulfite [inside] + 3 methymenaquinol 7 [outside] <=> 3 H2O [inside] + H2S [inside] + 3 methylmenaquinone 7 [outside] (rxn13746)
- Sulfite + phosphoserine => Phosphate + L-Cysteate (rxn16371, EC 2.5.1.76)
- Adenosine 3-5-bisphosphate + H+ + Sulfite + Ox-Thioredoxin <=> 3-phosphoadenylylsulfate + Red-Thioredoxin (rxn17275, EC 1.8.4.8)
- AMP + 2 H+ + Sulfite + Acceptor <=> APS + Donor-H2 (rxn19074, EC 1.8.99.2)
- H2O + Sulfite + 2 Fe+3 => Sulfate + 3 H+ + 2 Fe+2 (rxn19702)
- 4 H+ + Sulfite + H2S => 3 H2O + 2 S (rxn20671)
- Sulfite + Trithionate + Donor-H2 <=> H2S2O3 + Acceptor (rxn20677)
- AMP + H+ + Sulfite + Ox-Thioredoxin <=> APS + Red-Thioredoxin (rxn22316, EC 1.8.4.10)
- H2O + Sulfite + 2 Cytochromes-C-Oxidized <=> Sulfate + 3 H+ + 2 Cytochromes-C-Reduced (rxn27263, EC 1.8.2.1)
- Sulfite + Ox-Thioredoxin + PAP <=> 3-phosphoadenylylsulfate + 3 H+ + Red-Thioredoxin (rxn27490, EC 1.8.4.8)
- 3 NADH + 3 H+ + Sulfite => 3 H2O + 3 NAD + H2S (rxn30524)
- Sulfite + Reducedferredoxin <=> H2O + H2S + Oxidizedferredoxin (rxn31409)
- H2O + Sulfite + 2 Cytochromes-C-Oxidized <=> Sulfate + 2 H+ + 2 Cytochrome c2+ (rxn33261)
- AMP + Sulfite + Oxidized glutathione => 2 GSH + 3-phosphoadenylylsulfate (rxn34005, EC 1.8.4.9)
- 0.5 O2 + Sulfite => Sulfate + H+ (rxn34006, EC 1.8.3.1)
- H2O [inside] + Sulfite [inside] + 2 Cytochrome c3+ [outside] <=> Sulfate [inside] + H+ [inside] + 2 Cytochrome c2+ [outside] (rxn39092, EC 1.8.2.1)
- H+ + Sulfite + H2S + ETR-Quinones <=> H2S2O3 + ETR-Quinols (rxn41811, EC 1.8.5.5)
- H+ + Sulfite + H2S + Menaquinones <=> H2S2O3 + Menaquinols (rxn42407)
- Sulfite + H2S + 2 Cytochromes-c3-Oxidized <=> H+ + H2S2O3 + 2 Cytochromes-c3-Reduced (rxn43243, EC 1.8.2.5)
- H+ + Sulfite + L-Cysteine => 2 GSH + L-Selenocysteine (rxn43561)
- H2O + Sulfite + Menaquinones <=> Sulfate + H+ + Menaquinols (rxn44357, EC 1.8.5.6)
- Sulfite + L-Cysteine-Desulfurases <=> H2O + SoxY-Systeine-Sulfinate (rxn44842)
- 3 H+ + Sulfite + 2 H2S => 3 H2O + 3 S (rxn45115)
- H+ + Sulfite + H2S => 2 GSH + H2S2O3 (rxn45894, EC 2.8.1.3)
- 6 H+ + Sulfite + 3 Cytochrome-C-red <=> 3 H2O + H2S + 3 Cytochrome-C-ox (rxn48579)
- H2O + Sulfite + 2 Fe(III)-[cytochrome c] <=> Sulfate + 2 H+ + 2 Fe(II)-[cytochrome c] (rxn48898)
- AMP + 2 H+ + Sulfite + trdox <=> APS + thioredoxin-dithiol (rxn49444)
- AMP + Sulfite + Sulfur-Acceptors <=> H+ + APS + Donor-H2 (rxn49609)
- H+ + Sulfite + H2S + Ubidecarenone <=> H2S2O3 + ubiquinol(10) (rxn50795)
- H+ + Sulfite + H2S + a_quinone <=> H2S2O3 + a quinol (rxn53008)
- H2O + Sulfite + a_quinone <=> Sulfate + H+ + a quinol (rxn53011)
- 2 H+ + Sulfite + H2S + a menaquinone <=> H2S2O3 + a menaquinol (rxn53037)
- Sulfite + H2S + 2 Fe(III)-[cytochrome c3] <=> H2S2O3 + 2 Fe(II)-[cytochrome c3] (rxn53224)
- H2O + Sulfite + a menaquinone <=> Sulfate + a menaquinol (rxn54199)
- Sulfite + H2S + 2 an oxidized type I cytochrome c3 <=> H+ + H2S2O3 + 2 a reduced type I cytochrome c3 (rxn57331)
- AMP + 2 H+ + Sulfite + an oxidized QmoABC electron-transfer protein complex <=> APS + a reduced QmoABC electron-transfer protein complex (rxn59414)
- AMP + 2 H+ + Sulfite + an oxidized AprM electron-transfer protein <=> APS + a reduced AprM electron-transfer protein (rxn59858)